Solute carrier family 38 member 3 (gene SLC38A3, UniProt B0LSH5, BMDBP02097)

Organism: Bos taurus
Type: enzyme
General function: Involved in L-glutamine transmembrane transporter activity

Associated metabolites:
L-Histidine; L-Glutamine